BioModels MODEL2103120001: Genome scale metabolic Model of Staphylococcus epidermidis (part 1 of 4)

Fully curated, genome-scale metabolic model for S. epidermidis RP62A

Compartments: DefaultCompartment (size 1)

Species
- 1-KETO-2-METHYLVALERATE: symbol met_0; initial 1e-07
- 1-L-MYO-INOSITOL-1-P: symbol met_1; initial 1e-07
- 1-Phosphatidyl-2-O-D-Ala-Glycerol: symbol met_2; initial 1e-07
- 10-FORMYL-THF: symbol met_3; initial 1e-07
- 2-3-DIHYDROXYBENZOATE: symbol met_4; initial 1e-07
- 2-ACETO-2-HYDROXY-BUTYRATE: symbol met_5; initial 1e-07
- 2-ACETO-LACTATE: symbol met_6; initial 1e-07
- 2-ALPHA-HYDROXYETHYL-THPP: symbol met_7; initial 1e-07
- 2-AMINO-3-3-OXOPROP-2-ENYL-BUT-2-ENEDI: symbol met_8; initial 1e-07
- 2-AMINOACRYLATE: symbol met_9; initial 1e-07
- 2-C-METHYL-D-ERYTHRITOL-4-PHOSPHATE: symbol met_10; initial 1e-07
- 2-D-THREO-HYDROXY-3-CARBOXY-ISOCAPROATE: symbol met_11; initial 1e-07
- 2-DEHYDROPANTOATE: symbol met_12; initial 1e-07
- 2-DEOXYRIBOSE: symbol met_13; initial 1e-07
- 2-KETO-3-METHYL-VALERATE: symbol met_14; initial 1e-07
- 2-KETO-ISOVALERATE: symbol met_15; initial 1e-07
- 2-KETOGLUTARATE: symbol met_16; initial 1e-07
- 2-METHYL-3-HYDROXY-BUTYRYL-COA: symbol met_17; initial 1e-07
- 2-METHYL-ACETO-ACETYL-COA: symbol met_18; initial 1e-07
- 2-METHYL-BUTYRYL-COA: symbol met_19; initial 1e-07
- 2-OXOBUTANOATE: symbol met_20; initial 1e-07
- 2-PG: symbol met_21; initial 1e-07
- 2-PHOSPHO-4-CYTIDINE-5-DIPHOSPHO-2-C-MET: symbol met_22; initial 1e-07
- 2-TRANS6-TRANS-FARNESAL: symbol met_23; initial 1e-07
- 23-DIPHOSPHOGLYCERATE: symbol met_24; initial 1e-07
- 24DINH2-PENTANOATE: symbol met_25; initial 1e-07
- 2K-4CH3-PENTANOATE: symbol met_26; initial 1e-07
- 3-5-ADP: symbol met_27; initial 1e-07
- 3-CARBOXY-3-HYDROXY-ISOCAPROATE: symbol met_28; initial 1e-07
- 3-DEHYDRO-SHIKIMATE: symbol met_29; initial 1e-07
- 3-DEOXY-D-ARABINO-HEPTULOSONATE-7-P: symbol met_30; initial 1e-07
- 3-ENOLPYRUVYL-SHIKIMATE-5P: symbol met_31; initial 1e-07
- 3-HYDROXY-3-METHYL-GLUTARYL-COA: symbol met_32; initial 1e-07
- 3-HYDROXY-5917-TRIOXO-45910-DISECOA: symbol met_33; initial 1e-07
- 3-HYDROXYADIPYL-COA: symbol met_34; initial 1e-07
- 3-HYDROXYPIMELYL-COA: symbol met_35; initial 1e-07
- 3-INDOLYLGLYCOLALDEHYDE: symbol met_36; initial 1e-07
- 3-KETO-ADIPYL-COA: symbol met_37; initial 1e-07
- 3-KETOBUTYRATE: symbol met_38; initial 1e-07
- 3-OXOPALMITOYL-COA: symbol met_39; initial 1e-07
- 3-OXOPIMELOYL-COA: symbol met_40; initial 1e-07
- 3-P-HYDROXYPYRUVATE: symbol met_41; initial 1e-07
- 3-P-SERINE: symbol met_42; initial 1e-07
- 34-DIHYDROXYPHENYLACETALDEHYDE: symbol met_43; initial 1e-07
- 4-AMINO-4-DEOXYCHORISMATE: symbol met_44; initial 1e-07
- 4-AMINO-BUTYRATE: symbol met_45; initial 1e-07
- 4-CYTIDINE-5-DIPHOSPHO-2-C: symbol met_46; initial 1e-07
- 4-DIMETHYLAMINOPHENYLAZOBENZENE: symbol met_47; initial 1e-07
- 4-FUMARYL-ACETOACETATE: symbol met_48; initial 1e-07
- 4-HYDROXY-2-KETOVALERATE: symbol met_49; initial 1e-07
- 4-HYDROXY-BUTYRATE: symbol met_50; initial 1e-07
- 4-HYDROXY-BUTYRYL-COA: symbol met_51; initial 1e-07
- 4-HYDROXY-L-PROLINE: symbol met_52; initial 1e-07
- 4-IMIDAZOLEACETATE: symbol met_53; initial 1e-07
- 4-IMIDAZOLONE-5-PROPIONATE: symbol met_54; initial 1e-07
- 4-OXOGLUTARAMATE: symbol met_55; initial 1e-07
- 4-P-PANTOTHENATE: symbol met_56; initial 1e-07
- 5-10-METHENYL-THF: symbol met_57; initial 1e-07
- 5-10-METHENYL-THF-GLU-N: symbol met_58; initial 1e-07
- 5-AMINO-LEVULINATE: symbol met_59; initial 1e-07
- 5-AMINOPENTANOATE: symbol met_60; initial 1e-07
- 5-FORMYL-THF: symbol met_61; initial 1e-07
- 5-HYDROXY-CTP: symbol met_62; initial 1e-07
- 5-HYDROXYINDOLE_ACETALDEHYDE: symbol met_63; initial 1e-07
- 5-HYDROXYINDOLE_ACETATE: symbol met_64; initial 1e-07
- 5-METHYL-THF: symbol met_65; initial 1e-07
- 5-METHYL-THF-GLU-N: symbol met_66; initial 1e-07
- 5-METHYLTHIOADENOSINE: symbol met_67; initial 1e-07
- 5-P-BETA-D-RIBOSYL-AMINE: symbol met_68; initial 1e-07
- 5-P-RIBOSYL-N-FORMYLGLYCINEAMIDE: symbol met_69; initial 1e-07
- 5-PHOSPHO-RIBOSYL-GLYCINEAMIDE: symbol met_70; initial 1e-07
- 5-PHOSPHORIBOSYL-5-AMINOIMIDAZOLE: symbol met_71; initial 1e-07
- 5-PHOSPHORIBOSYL-N-FORMYLGLYCINEAMIDINE: symbol met_72; initial 1e-07
- 5Z8Z11Z14Z17Z-EICOSAPENTAENOATE: symbol met_73; initial 1e-07
- 6-HYDROXYCYCLOHEX-1-ENE-1-CARBONYL-COA: symbol met_74; initial 1e-07
- 6-OXOCYCLOHEX-1-ENE-1-CARBONYL-COA: symbol met_75; initial 1e-07
- 6-PYRUVOYL-5678-TETRAHYDROPTERIN: symbol met_76; initial 1e-07
- 7-8-DIHYDROPTEROATE: symbol met_77; initial 1e-07
- 7-AMINOMETHYL-7-DEAZAGUANINE: symbol met_78; initial 1e-07
- 7-CYANO-7-DEAZAGUANINE: symbol met_79; initial 1e-07
- 8-AMINO-7-OXONONANOATE: symbol met_80; initial 1e-07
- ACET: initial 1e-07
- ACETALD: initial 1e-07
- ACETOACETYL-COA: symbol met_83; initial 1e-07
- ACETOIN: initial 1e-07
- ACETYL-COA: symbol met_85; initial 1e-07
- ACETYL-D-GLUCOSAMINYLDIPHOSPHO-UNDECAPRE: symbol met_86; initial 1e-07
- ACETYL-ETCETERA-GLUCOSAMINYLDIPHOSPHOUND: symbol met_87; initial 1e-07
- ACETYL-GLU: symbol met_88; initial 1e-07
- ACETYL-P: symbol met_89; initial 1e-07
- ACETYLSERINE: initial 1e-07
- ACRYLYL-COA: symbol met_91; initial 1e-07
- ADENINE: initial 1e-07
- ADENOSINE: initial 1e-07
- ADENOSYL-HOMO-CYS: symbol met_94; initial 1e-07
- ADENYLOSUCC: initial 1e-07
- ADP: initial 1e-07
- ADP-D-GLUCOSE: symbol met_97; initial 1e-07
- AICAR: initial 1e-07
- ALLYSINE: initial 1e-07
- ALPHA-D-GALACTOSE: symbol met_100; initial 1e-07
- ALPHA-MALTOSE: symbol met_101; initial 1e-07
- AMINO-HYDROXYMETHYL-METHYL-PYR-P: symbol met_102; initial 1e-07
- AMINO-HYDROXYMETHYL-METHYLPYRIMIDINE-PP: symbol met_103; initial 1e-07
- AMINO-OH-HYDROXYMETHYL-DIHYDROPTERIDINE: symbol met_104; initial 1e-07
- AMINO-RIBOSYLAMINO-1H-3H-PYR-DIONE: symbol met_105; initial 1e-07
- AMMONIA: initial 1e-07
- AMMONIUM: initial 1e-07
- AMP: initial 1e-07
- ANILINE: initial 1e-07
- ANTHRANILATE: initial 1e-07
- APS: initial 1e-07
- ARABINOSE: initial 1e-07
- ARG: initial 1e-07
- ASN: initial 1e-07
- ASN-tRNAs: symbol met_115; initial 1e-07
- ATP: initial 1e-07
- B-ALANINE: symbol met_117; initial 1e-07
- BETA-D-FRUCTOSE: symbol met_118; initial 1e-07
- BETAINE: initial 1e-07
- BETAINE-ALDEHYDE-HYDRATE: symbol met_120; initial 1e-07
- BETAINE_ALDEHYDE: initial 1e-07
- BUTANAL: initial 1e-07
- BUTANEDIOL: initial 1e-07
- BUTANOL: initial 1e-07
- BUTYRIC_ACID: initial 1e-07
- BUTYRYL-COA: symbol met_126; initial 1e-07
- BUTYRYL-P: symbol met_127; initial 1e-07
- C1: initial 1e-07
- C3: initial 1e-07
- C4: initial 1e-07
- C5: initial 1e-07
- C6: initial 1e-07
- CANAVANINE: initial 1e-07
- CANAVANINOSUCCINATE: initial 1e-07
- CARBAMOYL-P: symbol met_135; initial 1e-07
- CARBAMYUL-L-ASPARTATE: symbol met_136; initial 1e-07
- CARBON-DIOXIDE: symbol met_137; initial 1e-07
- CARBON-MONOXIDE: symbol met_138; initial 1e-07
- CARBOXYPHENYLAMINO-DEOXYRIBULOSE-P: symbol met_139; initial 1e-07
- CARDIOLIPIN: initial 1e-07
- CDP: initial 1e-07
- CDP-CHOLINE: symbol met_142; initial 1e-07
- CDPDIACYLGLYCEROL: initial 1e-07
- CH3-MALONATE-S-ALD: symbol met_144; initial 1e-07
- CH33ADO: initial 1e-07
- CHOCOLA_A: initial 1e-07
- CHOLINE: initial 1e-07
- CHORISMATE: initial 1e-07
- CIS-ACONITATE: symbol met_149; initial 1e-07
- CIT: initial 1e-07
- CMP: initial 1e-07
- CO+2: symbol met_152; initial 1e-07
- CO-A: symbol met_153; initial 1e-07
- COBALT-FACTOR-III: symbol met_154; initial 1e-07
- COBALT-SIROHYDROCHLORIN: symbol met_155; initial 1e-07
- COPROPORPHYRINOGEN_I: initial 1e-07
- COPROPORPHYRINOGEN_III: initial 1e-07
- CPD-10267: symbol met_158; initial 1e-07
- CPD-10353: symbol met_159; initial 1e-07
- CPD-10472: symbol met_160; initial 1e-07
- CPD-10490: symbol met_161; initial 1e-07
- CPD-10546: symbol met_162; initial 1e-07
- CPD-10600: symbol met_163; initial 1e-07
- CPD-10773: symbol met_164; initial 1e-07
- CPD-10774: symbol met_165; initial 1e-07
- CPD-10775: symbol met_166; initial 1e-07
- CPD-10776: symbol met_167; initial 1e-07
- CPD-10808: symbol met_168; initial 1e-07
- CPD-10812: symbol met_169; initial 1e-07
- CPD-1083: symbol met_170; initial 1e-07
- CPD-1086: symbol met_171; initial 1e-07
- CPD-110: symbol met_172; initial 1e-07
- CPD-1111: symbol met_173; initial 1e-07
- CPD-11281: symbol met_174; initial 1e-07
- CPD-1130: symbol met_175; initial 1e-07
- CPD-11444: symbol met_176; initial 1e-07
- CPD-11497: symbol met_177; initial 1e-07
- CPD-11519: symbol met_178; initial 1e-07
- CPD-11520: symbol met_179; initial 1e-07
- CPD-11523: symbol met_180; initial 1e-07
- CPD-11524: symbol met_181; initial 1e-07
- CPD-11527: symbol met_182; initial 1e-07
- CPD-11528: symbol met_183; initial 1e-07
- CPD-11670: symbol met_184; initial 1e-07
- CPD-11671: symbol met_185; initial 1e-07
- CPD-11763: symbol met_186; initial 1e-07
- CPD-11770: symbol met_187; initial 1e-07
- CPD-11876: symbol met_188; initial 1e-07
- CPD-11878: symbol met_189; initial 1e-07
- CPD-11879: symbol met_190; initial 1e-07
- CPD-11984: symbol met_191; initial 1e-07
- CPD-11994: symbol met_192; initial 1e-07
- CPD-11997: symbol met_193; initial 1e-07
- CPD-11998: symbol met_194; initial 1e-07
- CPD-11999: symbol met_195; initial 1e-07
- CPD-12000: symbol met_196; initial 1e-07
- CPD-12115: symbol met_197; initial 1e-07
- CPD-12173: symbol met_198; initial 1e-07
- CPD-12175: symbol met_199; initial 1e-07
- CPD-12177: symbol met_200; initial 1e-07
- CPD-12199: symbol met_201; initial 1e-07
- CPD-12230: symbol met_202; initial 1e-07
- CPD-12231: symbol met_203; initial 1e-07
- CPD-12242: symbol met_204; initial 1e-07
- CPD-12243: symbol met_205; initial 1e-07
- CPD-12258: symbol met_206; initial 1e-07
- CPD-12259: symbol met_207; initial 1e-07
- CPD-12260: symbol met_208; initial 1e-07
- CPD-12261: symbol met_209; initial 1e-07
- CPD-12279: symbol met_210; initial 1e-07
- CPD-12297: symbol met_211; initial 1e-07
- CPD-12298: symbol met_212; initial 1e-07
- CPD-12303: symbol met_213; initial 1e-07
- CPD-12304: symbol met_214; initial 1e-07
- CPD-12305: symbol met_215; initial 1e-07
- CPD-12306: symbol met_216; initial 1e-07
- CPD-12307: symbol met_217; initial 1e-07
- CPD-12308: symbol met_218; initial 1e-07
- CPD-12309: symbol met_219; initial 1e-07
- CPD-12310: symbol met_220; initial 1e-07
- CPD-12311: symbol met_221; initial 1e-07
- CPD-12366: symbol met_222; initial 1e-07
- CPD-12377: symbol met_223; initial 1e-07
- CPD-1241: symbol met_224; initial 1e-07
- CPD-12575: symbol met_225; initial 1e-07
- CPD-12585: symbol met_226; initial 1e-07
- CPD-12676: symbol met_227; initial 1e-07
- CPD-12677: symbol met_228; initial 1e-07
- CPD-12706: symbol met_229; initial 1e-07
- CPD-12708: symbol met_230; initial 1e-07
- CPD-12709: symbol met_231; initial 1e-07
- CPD-12724: symbol met_232; initial 1e-07
- CPD-12936: symbol met_233; initial 1e-07
- CPD-12937: symbol met_234; initial 1e-07
- CPD-1301: symbol met_235; initial 1e-07
- CPD-13014: symbol met_236; initial 1e-07
- CPD-1302: symbol met_237; initial 1e-07
- CPD-13040: symbol met_238; initial 1e-07
- CPD-13172: symbol met_239; initial 1e-07
- CPD-13174: symbol met_240; initial 1e-07
- CPD-13339: symbol met_241; initial 1e-07
- CPD-13357: symbol met_242; initial 1e-07
- CPD-13524: symbol met_243; initial 1e-07
- CPD-13534: symbol met_244; initial 1e-07
- CPD-13575: symbol met_245; initial 1e-07
- CPD-13576: symbol met_246; initial 1e-07
- CPD-13680: symbol met_247; initial 1e-07
- CPD-13694: symbol met_248; initial 1e-07
- CPD-13695: symbol met_249; initial 1e-07
- CPD-13704: symbol met_250; initial 1e-07
- CPD-13708: symbol met_251; initial 1e-07
- CPD-13709: symbol met_252; initial 1e-07
- CPD-13711: symbol met_253; initial 1e-07
- CPD-13712: symbol met_254; initial 1e-07
- CPD-13713: symbol met_255; initial 1e-07
- CPD-13722: symbol met_256; initial 1e-07
- CPD-13754: symbol met_257; initial 1e-07
- CPD-13755: symbol met_258; initial 1e-07
- CPD-13756: symbol met_259; initial 1e-07
- CPD-13757: symbol met_260; initial 1e-07
- CPD-13758: symbol met_261; initial 1e-07
- CPD-13759: symbol met_262; initial 1e-07
- CPD-13851: symbol met_263; initial 1e-07
- CPD-13908: symbol met_264; initial 1e-07
- CPD-13909: symbol met_265; initial 1e-07
- CPD-14018: symbol met_266; initial 1e-07
- CPD-14268: symbol met_267; initial 1e-07
- CPD-14269: symbol met_268; initial 1e-07
- CPD-14423: symbol met_269; initial 1e-07
- CPD-14424: symbol met_270; initial 1e-07
- CPD-14436: symbol met_271; initial 1e-07
- CPD-14437: symbol met_272; initial 1e-07
- CPD-14442: symbol met_273; initial 1e-07
- CPD-14443: symbol met_274; initial 1e-07
- CPD-14553: symbol met_275; initial 1e-07
- CPD-14675: symbol met_276; initial 1e-07
- CPD-14772: symbol met_277; initial 1e-07
- CPD-14828: symbol met_278; initial 1e-07
- CPD-14926: symbol met_279; initial 1e-07
- CPD-14927: symbol met_280; initial 1e-07
- CPD-14928: symbol met_281; initial 1e-07
- CPD-15056: symbol met_282; initial 1e-07
- CPD-15163: symbol met_283; initial 1e-07
- CPD-15172: symbol met_284; initial 1e-07
- CPD-15182: symbol met_285; initial 1e-07
- CPD-15184: symbol met_286; initial 1e-07
- CPD-15199: symbol met_287; initial 1e-07
- CPD-15244: symbol met_288; initial 1e-07
- CPD-15301: symbol met_289; initial 1e-07
- CPD-15318: symbol met_290; initial 1e-07
- CPD-15382: symbol met_291; initial 1e-07
- CPD-15435: symbol met_292; initial 1e-07
- CPD-15616: symbol met_293; initial 1e-07
- CPD-15652: symbol met_294; initial 1e-07
- CPD-15653: symbol met_295; initial 1e-07
- CPD-15662: symbol met_296; initial 1e-07
- CPD-15667: symbol met_297; initial 1e-07
- CPD-15676: symbol met_298; initial 1e-07
- CPD-15678: symbol met_299; initial 1e-07
- CPD-15686: symbol met_300; initial 1e-07
- CPD-15687: symbol met_301; initial 1e-07
- CPD-15690: symbol met_302; initial 1e-07
- CPD-15691: symbol met_303; initial 1e-07
- CPD-15711: symbol met_304; initial 1e-07
- CPD-15712: symbol met_305; initial 1e-07
- CPD-15818: symbol met_306; initial 1e-07
- CPD-15895: symbol met_307; initial 1e-07
- CPD-15900: symbol met_308; initial 1e-07
- CPD-15924: symbol met_309; initial 1e-07
- CPD-16013: symbol met_310; initial 1e-07
- CPD-16015: symbol met_311; initial 1e-07
- CPD-16551: symbol met_312; initial 1e-07
- CPD-173: symbol met_313; initial 1e-07
- CPD-18: symbol met_314; initial 1e-07
- CPD-19301: symbol met_315; initial 1e-07
- CPD-19302: symbol met_316; initial 1e-07
- CPD-19303: symbol met_317; initial 1e-07
- CPD-19305: symbol met_318; initial 1e-07
- CPD-19311: symbol met_319; initial 1e-07
- CPD-19311_peri: symbol met_320; initial 1e-07
- CPD-19317: symbol met_321; initial 1e-07
- CPD-195: symbol met_322; initial 1e-07
- CPD-196: symbol met_323; initial 1e-07
- CPD-19793: symbol met_324; initial 1e-07
- CPD-205: symbol met_325; initial 1e-07
- CPD-208: symbol met_326; initial 1e-07
- CPD-209: symbol met_327; initial 1e-07
- CPD-217: symbol met_328; initial 1e-07
- CPD-26: symbol met_329; initial 1e-07
- CPD-296: symbol met_330; initial 1e-07
- CPD-2961: symbol met_331; initial 1e-07
- CPD-299: symbol met_332; initial 1e-07
- CPD-3: symbol met_333; initial 1e-07
- CPD-30: symbol met_334; initial 1e-07
- CPD-302: symbol met_335; initial 1e-07
- CPD-308: symbol met_336; initial 1e-07
- CPD-316: symbol met_337; initial 1e-07
- CPD-317: symbol met_338; initial 1e-07
- CPD-35: symbol met_339; initial 1e-07
- CPD-3617: symbol met_340; initial 1e-07
- CPD-3618: symbol met_341; initial 1e-07
- CPD-369: symbol met_342; initial 1e-07
- CPD-371: symbol met_343; initial 1e-07
- CPD-372: symbol met_344; initial 1e-07
- CPD-3762: symbol met_345; initial 1e-07
- CPD-397: symbol met_346; initial 1e-07
- CPD-4: symbol met_347; initial 1e-07
- CPD-4211: symbol met_348; initial 1e-07
- CPD-444: symbol met_349; initial 1e-07
- CPD-448: symbol met_350; initial 1e-07
- CPD-466: symbol met_351; initial 1e-07
- CPD-469: symbol met_352; initial 1e-07
- CPD-484: symbol met_353; initial 1e-07
- CPD-497: symbol met_354; initial 1e-07
- CPD-499: symbol met_355; initial 1e-07
- CPD-533: symbol met_356; initial 1e-07
- CPD-558: symbol met_357; initial 1e-07
- CPD-560: symbol met_358; initial 1e-07
- CPD-564: symbol met_359; initial 1e-07
- CPD-568: symbol met_360; initial 1e-07
- CPD-569: symbol met_361; initial 1e-07
- CPD-575: symbol met_362; initial 1e-07
- CPD-577: symbol met_363; initial 1e-07
- CPD-578: symbol met_364; initial 1e-07
- CPD-5802: symbol met_365; initial 1e-07
- CPD-582: symbol met_366; initial 1e-07
- CPD-5923: symbol met_367; initial 1e-07
- CPD-602: symbol met_368; initial 1e-07
- CPD-606: symbol met_369; initial 1e-07
- CPD-622: symbol met_370; initial 1e-07
- CPD-641: symbol met_371; initial 1e-07
- CPD-6442: symbol met_372; initial 1e-07
- CPD-650: symbol met_373; initial 1e-07
- CPD-653: symbol met_374; initial 1e-07
- CPD-661: symbol met_375; initial 1e-07
- CPD-665: symbol met_376; initial 1e-07
- CPD-667: symbol met_377; initial 1e-07
- CPD-678: symbol met_378; initial 1e-07
- CPD-689: symbol met_379; initial 1e-07
- CPD-690: symbol met_380; initial 1e-07
- CPD-691: symbol met_381; initial 1e-07
- CPD-6972: symbol met_382; initial 1e-07
- CPD-7000: symbol met_383; initial 1e-07
- CPD-7031: symbol met_384; initial 1e-07
- CPD-7032: symbol met_385; initial 1e-07
- CPD-7033: symbol met_386; initial 1e-07
- CPD-7035: symbol met_387; initial 1e-07
- CPD-7036: symbol met_388; initial 1e-07
- CPD-7037: symbol met_389; initial 1e-07
- CPD-7100: symbol met_390; initial 1e-07
- CPD-7224: symbol met_391; initial 1e-07
- CPD-763: symbol met_392; initial 1e-07
- CPD-7670: symbol met_393; initial 1e-07
- CPD-7682: symbol met_394; initial 1e-07
- CPD-7695: symbol met_395; initial 1e-07
- CPD-782: symbol met_396; initial 1e-07
- CPD-8122: symbol met_397; initial 1e-07
- CPD-8123: symbol met_398; initial 1e-07
- CPD-822: symbol met_399; initial 1e-07
- CPD-8259: symbol met_400; initial 1e-07
- CPD-8268: symbol met_401; initial 1e-07
- CPD-8355: symbol met_402; initial 1e-07
- CPD-8653: symbol met_403; initial 1e-07
- CPD-8742: symbol met_404; initial 1e-07
- CPD-8890: symbol met_405; initial 1e-07
- CPD-8978: symbol met_406; initial 1e-07
- CPD-8996: symbol met_407; initial 1e-07
- CPD-8997: symbol met_408; initial 1e-07
- CPD-9011: symbol met_409; initial 1e-07
- CPD-9012: symbol met_410; initial 1e-07
- CPD-9038: symbol met_411; initial 1e-07
- CPD-9040: symbol met_412; initial 1e-07
- CPD-9041: symbol met_413; initial 1e-07
- CPD-9042: symbol met_414; initial 1e-07
- CPD-9043: symbol met_415; initial 1e-07
- CPD-9044: symbol met_416; initial 1e-07
- CPD-9045: symbol met_417; initial 1e-07
- CPD-9047: symbol met_418; initial 1e-07
- CPD-9048: symbol met_419; initial 1e-07
- CPD-9049: symbol met_420; initial 1e-07
- CPD-9451: symbol met_421; initial 1e-07
- CPD-9612: symbol met_422; initial 1e-07
- CPD-9646: symbol met_423; initial 1e-07
- CPD-9699: symbol met_424; initial 1e-07
- CPD-9700: symbol met_425; initial 1e-07
- CPD-9923: symbol met_426; initial 1e-07
- CPD-9924: symbol met_427; initial 1e-07
- CPD-9925: symbol met_428; initial 1e-07
- CPD-9956: symbol met_429; initial 1e-07
- CPD0-1080: symbol met_430; initial 1e-07
- CPD0-1081: symbol met_431; initial 1e-07
- CPD0-1082: symbol met_432; initial 1e-07
- CPD0-1133: symbol met_433; initial 1e-07
- CPD0-1148: symbol met_434; initial 1e-07
- CPD0-1163: symbol met_435; initial 1e-07
- CPD0-1456: symbol met_436; initial 1e-07
- CPD0-181: symbol met_437; initial 1e-07
- CPD0-1905: symbol met_438; initial 1e-07
- CPD0-2015: symbol met_439; initial 1e-07
- CPD0-2030: symbol met_440; initial 1e-07
- CPD0-2106: symbol met_441; initial 1e-07
- CPD0-2123: symbol met_442; initial 1e-07
- CPD0-2224: symbol met_443; initial 1e-07
- CPD0-2231: symbol met_444; initial 1e-07
- CPD0-2232: symbol met_445; initial 1e-07
- CPD0-2244: symbol met_446; initial 1e-07
- CPD0-2461: symbol met_447; initial 1e-07
- CPD0-2472: symbol met_448; initial 1e-07
- CPD0-881: symbol met_449; initial 1e-07
- CPD0-882: symbol met_450; initial 1e-07
- CPD3O-4151: symbol met_451; initial 1e-07
- CROTONATE: initial 1e-07
- CROTONYL-COA: symbol met_453; initial 1e-07
- CTP: initial 1e-07
- CYCLOHEXA-15-DIENE-1-CARBONYL-COA: symbol met_455; initial 1e-07
- CYS: initial 1e-07
- CYS-GLY: symbol met_457; initial 1e-07
- CYTIDINE: initial 1e-07
- Charged-ASN-tRNAs: symbol met_459; initial 1e-07
- Charged-GLY-tRNAs: symbol met_460; initial 1e-07
- Cytochromes-C-Oxidized: symbol met_461; initial 1e-07
- Cytochromes-C-Reduced: symbol met_462; initial 1e-07
- D-6-P-GLUCONO-DELTA-LACTONE: symbol met_463; initial 1e-07
- D-ALA-D-ALA: symbol met_464; initial 1e-07
- D-ALANINE: symbol met_465; initial 1e-07
- D-Ala-DltC: symbol met_466; initial 1e-07
- D-ERYTHRO-IMIDAZOLE-GLYCEROL-P: symbol met_467; initial 1e-07
- D-GALACTOSAMINE-6-PHOSPHATE: symbol met_468; initial 1e-07
- D-GLT: symbol met_469; initial 1e-07
- D-GLUCARATE: symbol met_470; initial 1e-07
- D-GLUCOSAMINE-6-P: symbol met_471; initial 1e-07
- D-GLUCURONOLACTONE: symbol met_472; initial 1e-07
- D-Glucosyl-12-diacyl-glycerols: symbol met_473; initial 1e-07
- D-LACTATE: symbol met_474; initial 1e-07
- D-MYO-INOSITOL-1-MONOPHOSPHATE: symbol met_475; initial 1e-07
- D-PROLINE: symbol met_476; initial 1e-07
- D-RIBULOSE: symbol met_477; initial 1e-07
- D-SEDOHEPTULOSE-7-P: symbol met_478; initial 1e-07
- D-XYLULOSE: symbol met_479; initial 1e-07
- D-alanine-carrier-protein: symbol met_480; initial 1e-07
- DADP: initial 1e-07
- DAMP: initial 1e-07
- DATP: initial 1e-07
- DCDP: initial 1e-07
- DCMP: initial 1e-07
- DCTP: initial 1e-07
- DEAMIDO-NAD: symbol met_487; initial 1e-07
- DEHYDROQUINATE: initial 1e-07
- DELTA1-PIPERIDEINE-2-6-DICARBOXYLATE: symbol met_489; initial 1e-07
- DELTA3-ISOPENTENYL-PP: symbol met_490; initial 1e-07
- DEOXY-D-RIBOSE-1-PHOSPHATE: symbol met_491; initial 1e-07
- DEOXY-RIBOSE-5P: symbol met_492; initial 1e-07
- DEOXYADENOSINE: initial 1e-07
- DEOXYCYTIDINE: initial 1e-07
- DEOXYGUANOSINE: initial 1e-07
- DEOXYINOSINE: initial 1e-07
- DEOXYURIDINE: initial 1e-07
- DEOXYXYLULOSE-5P: symbol met_498; initial 1e-07
- DEPHOSPHO-COA: symbol met_499; initial 1e-07
- DETHIOBIOTIN: initial 1e-07
- DGDP: initial 1e-07
- DGMP: initial 1e-07
- DGTP: initial 1e-07
- DI-H-OROTATE: symbol met_504; initial 1e-07
- DIACETYL: initial 1e-07
- DIACYLGLYCEROL: initial 1e-07
- DIAMINO-OH-PHOSPHORIBOSYLAMINO-PYR: symbol met_507; initial 1e-07
- DIAMINONONANOATE: initial 1e-07
- DIHYDRO-DIOH-BENZOATE: symbol met_509; initial 1e-07
- DIHYDRO-NEO-PTERIN: symbol met_510; initial 1e-07
- DIHYDROFOLATE: initial 1e-07
- DIHYDROLIPOAMIDE: initial 1e-07
- DIHYDRONEOPTERIN-P: symbol met_513; initial 1e-07
- DIHYDRONEOPTERIN-P3: symbol met_514; initial 1e-07
- DIHYDROPTERIN-CH2OH-PP: symbol met_515; initial 1e-07
- DIHYDROSIROHYDROCHLORIN: initial 1e-07
- DIHYDROXY-ACETONE-PHOSPHATE: symbol met_517; initial 1e-07
- DIHYDROXY-BUTANONE-P: symbol met_518; initial 1e-07
- DIHYDROXYACETONE: initial 1e-07
- DIHYDROXYNAPHTHOATE: initial 1e-07
- DIHYDROXYPENTANEDIONE: initial 1e-07
- DIHYDROXYPHENYLGLYCOLALDEHYDE: initial 1e-07
- DIMETHYL-D-RIBITYL-LUMAZINE: symbol met_523; initial 1e-07
- DITP: initial 1e-07
- DPG: initial 1e-07
- DUDP: initial 1e-07
- DUMP: initial 1e-07
- DUTP: initial 1e-07
- ENOL-PHENYLPYRUVATE: symbol met_529; initial 1e-07
- ERYTHROSE-4P: symbol met_530; initial 1e-07
- ETHANAMINE: initial 1e-07
- ETHANOL-AMINE: symbol met_532; initial 1e-07
- ETOH: initial 1e-07
- FAD: initial 1e-07
- FARNESYL-PP: symbol met_535; initial 1e-07
- FE+2: symbol met_536; initial 1e-07
- FE+3: symbol met_537; initial 1e-07
- FMN: initial 1e-07
- FMNH2: initial 1e-07
- FORMALDEHYDE: initial 1e-07
- FORMAMIDE: initial 1e-07
- FORMATE: initial 1e-07
- FORMYL-ISOGLUTAMINE: symbol met_543; initial 1e-07
- FRU1P: initial 1e-07
- FRUCTOSE-16-DIPHOSPHATE: symbol met_545; initial 1e-07
- FRUCTOSE-6P: symbol met_546; initial 1e-07
- FUM: initial 1e-07
- G3P: initial 1e-07
- GALACTOSE: initial 1e-07
- GAP: initial 1e-07
- GDP: initial 1e-07
- GDP-D-GLUCOSE: symbol met_552; initial 1e-07
- GDP-MANNOSE: symbol met_553; initial 1e-07
- GDP-TP: symbol met_554; initial 1e-07
- GERANYL-PP: symbol met_555; initial 1e-07
- GLC: initial 1e-07
- GLC-1-P: symbol met_557; initial 1e-07
- GLC-6-P: symbol met_558; initial 1e-07
- GLC-D-LACTONE: symbol met_559; initial 1e-07
- GLN: initial 1e-07
- GLT: initial 1e-07
- GLUCONATE: initial 1e-07
- GLUCOSAMINE-1P: symbol met_563; initial 1e-07
- GLUTACONYL-COA: symbol met_564; initial 1e-07
- GLUTAMATE-1-SEMIALDEHYDE: symbol met_565; initial 1e-07
- GLUTARYL-COA: symbol met_566; initial 1e-07
- GLUTATHIONE: initial 1e-07
- GLY: initial 1e-07
- GLY-tRNAs: symbol met_569; initial 1e-07
- GLYCERALD: initial 1e-07
- GLYCERATE: initial 1e-07
- GLYCEROL: initial 1e-07
- GLYCEROL-3P: symbol met_573; initial 1e-07
- GLYCEROPHOSPHOGLYCEROL: initial 1e-07
- GLYCOLALDEHYDE: initial 1e-07
- GLYOX: initial 1e-07
- GMP: initial 1e-07
- GTP: initial 1e-07
- GUANINE: initial 1e-07
- GUANOSINE: initial 1e-07
- GUANOSINE-5DP-3DP: symbol met_581; initial 1e-07
- GlcNAc-Gro-P-n-Gro-P-Glc2-DAG: symbol met_582; initial 1e-07
- Gro-P-Glc2-DAG: symbol met_583; initial 1e-07
- Gro-P-n-Gro-P-Glc2-DAG: symbol met_584; initial 1e-07
- HCO3: initial 1e-07
- HIS: initial 1e-07
- HISTIDINAL: initial 1e-07
- HISTIDINOL: initial 1e-07
- HMP: initial 1e-07
- HOMO-CYS: symbol met_590; initial 1e-07
- HOMO-SER: symbol met_591; initial 1e-07
- HS: initial 1e-07
- HSO3: initial 1e-07
- HYDROGEN-MOLECULE: symbol met_594; initial 1e-07
- HYDROGEN-PEROXIDE: symbol met_595; initial 1e-07
- HYDROXYMETHYLBILANE: initial 1e-07
- HYDRPHENYLAC-CPD: symbol met_597; initial 1e-07
- HYPOXANTHINE: initial 1e-07
- Hpr-Histidine: symbol met_599; initial 1e-07
- Hpr-pi-phospho-L-histidines: symbol met_600; initial 1e-07
- IDP: initial 1e-07
- ILE: initial 1e-07
- IMIDAZOLE-ACETOL-P: symbol met_603; initial 1e-07
- IMIDAZOLE_ACETALDEHYDE: initial 1e-07
- IMINOASPARTATE: initial 1e-07
- IMP: initial 1e-07
- INDOLE: initial 1e-07
- INDOLE-3-GLYCEROL-P: symbol met_608; initial 1e-07
- INDOLE-3-GLYCOL: symbol met_609; initial 1e-07
- INDOLE_ACETALDEHYDE: initial 1e-07
- INDOLE_ACETATE_AUXIN: initial 1e-07
- INDOLE_PYRUVATE: initial 1e-07
- INOSINE: initial 1e-07
- ISOBUTANOL: initial 1e-07
- ISOBUTYRYL-COA: symbol met_615; initial 1e-07
- ISOCHORISMATE: initial 1e-07
- ISOGLUTAMINE: initial 1e-07
- ISOVALERYL-COA: symbol met_618; initial 1e-07
- ITP: initial 1e-07
- K-HEXANOYL-COA: symbol met_620; initial 1e-07
- L-1-GLYCERO-PHOSPHORYLCHOLINE: symbol met_621; initial 1e-07
- L-1-GLYCEROPHOSPHORYLETHANOL-AMINE: symbol met_622; initial 1e-07
- L-1-LYSOPHOSPHATIDATE: symbol met_623; initial 1e-07
- L-1-PHOSPHATIDYL-GLYCEROL: symbol met_624; initial 1e-07
- L-1-PHOSPHATIDYL-GLYCEROL-P: symbol met_625; initial 1e-07
- L-4-HYDROXYGLUTAMATE_SEMIALDEHYDE: symbol met_626; initial 1e-07
- L-ALA-GAMMA-D-GLU-DAP: symbol met_627; initial 1e-07
- L-ALPHA-ALANINE: symbol met_628; initial 1e-07
- L-ALPHA-AMINO-EPSILON-KETO-PIMELATE: symbol met_629; initial 1e-07
- L-ARGININO-SUCCINATE: symbol met_630; initial 1e-07
- L-ASPARTATE: symbol met_631; initial 1e-07
- L-ASPARTATE-SEMIALDEHYDE: symbol met_632; initial 1e-07
- L-BETA-ASPARTYL-P: symbol met_633; initial 1e-07
- L-CITRULLINE: symbol met_634; initial 1e-07
- L-CYSTATHIONINE: symbol met_635; initial 1e-07
- L-DELTA1-PYRROLINE_5-CARBOXYLATE: symbol met_636; initial 1e-07
- L-GLUTAMATE_GAMMA-SEMIALDEHYDE: symbol met_637; initial 1e-07
- L-HISTIDINOL-P: symbol met_638; initial 1e-07
- L-LACTATE: symbol met_639; initial 1e-07
- L-ORNITHINE: symbol met_640; initial 1e-07
- L-PANTOATE: symbol met_641; initial 1e-07
- L-PHOSPHATIDATE: symbol met_642; initial 1e-07
- L-RIBULOSE: symbol met_643; initial 1e-07
- L-RIBULOSE-5-P: symbol met_644; initial 1e-07
- L-SELENOCYSTEINE: symbol met_645; initial 1e-07
- L-aspartyl-tRNAAsn: symbol met_646; initial 1e-07
- LACTOSE-6P: symbol met_647; initial 1e-07
- LEU: initial 1e-07
- LINOLEIC_ACID: initial 1e-07
- LINOLENIC_ACID: initial 1e-07
- LINOLENOYL-COA: symbol met_651; initial 1e-07
- LIPOIC-ACID: symbol met_652; initial 1e-07
- LIPOYL-AMP: symbol met_653; initial 1e-07
- LL-DIAMINOPIMELATE: symbol met_654; initial 1e-07